Cyclin E1-CDK2 complex
Organism: Mus musculus
Complex Portal accession: CPX-2081
Assembly: Heterodimer

Required for G1 to S phase transition of the mitotic cell cycle. Hyper-phosphorylation of Rb proteins by cyclin E:CDK2 complexes leads to their inactivation which allows transcription of E2F-controlled genes such as cyclin E1 itself. Additional substrates include the p27 cell cycle inhibitor and the NPAT/p220 transcription factor Complex formation enables substrate binding to the kinase.

Gene Ontology: cyclin E1-CDK2 complex (GO:0097134); G1/S transition of mitotic cell cycle (GO:0000082)

Components:
- Cdk2 (Cyclin-dependent kinase 2, UniProt P97377), 1 copy
- Ccne1 (G1/S-specific cyclin-E1, UniProt Q61457), 1 copy

EC: 2.7.11.22
Evidence: physical interaction evidence used in manual assertion (ECO:0000353); intact:EBI-2409809
References: PMID 15838514